mitochondria-eating protein
KEGG ortholog K22257
Symbol: SPATA18

## Functional classification
  KEGG Orthology (KO) > Brite Hierarchies > Protein families: genetic information processing > Membrane trafficking
  Membrane trafficking > Autophagy > Mitophagy > Other mitophagy associated  proteins

## Genes in model organisms
  Homo sapiens (human): SPATA18
  Mus musculus (house mouse): Spata18
  Rattus norvegicus (rat): Spata18
  Danio rerio (zebrafish): spata18

## References
  Miyamoto Y et al. Possible existence of lysosome-like organella within mitochondria and its role in mitochondrial quality control. PLoS One 6:e16054 (2011) doi:10.1371/journal.pone.0016054
